Oliveira2022 - GSM Model of the Xylella fastidiosa’s_iMS508 (BioModels MODEL2205020002): Degradation of aromatic compounds
Organism: Xylella fastidiosa
2 reactions and 3 genes.

reaction | equation | compartment | EC | gene rule | PMID
R03751__cytop: epsilon-Caprolactone+H2O<=>6-Hydroxyhexanoicacid | epsilon-Caprolactone + H2O ⇌ 6-Hydroxyhexanoic acid | cytoplasmic | 3.1.1.83, 3.1.1.17 | B9J09_RS08250 | -
R05231__cytop: 6-Hydroxyhexanoicacid+NADP+=>Adipatesemialdehyde+NADPH+H+ | NADP+ + 6-Hydroxyhexanoic acid → NADPH + Adipate semialdehyde + H+ | cytoplasmic | 1.1.1.2 | B9J09_RS03115 or B9J09_RS09035 | -

Genes: B9J09_RS08250, B9J09_RS03115, B9J09_RS09035